Reaction: a short-chain 2-methyl fatty acyl-CoA + an oxidized electron-transfer flavoprotein = a short-chain (2E)-2-methyl-2-enoyl-CoA + a reduced electron-transfer flavoprotein
Not balanced or not checked.
Compounds:
- a short-chain 2-methyl fatty acyl-CoA (MNXM1134787; metacycM:Short-Chain-2-Me-Fatty-Acyl-CoA), C26H39N7O17P3S*, charge -4, SMILES [*]CCC(C)C(=O)SCCNC(=O)CCNC(=O)[C@H](O)C(C)(C)COP(=O)([O-])OP(=O)([O-])OC[C@H]1O[C@@H](N2C=NC3=C2N=CN=C3N)[C@H](O)[C@@H]1OP(=O)([O-])[O-]
- an oxidized electron-transfer flavoprotein (MNXM53428; metacycM:ETF-Oxidized), C13H10N4O2*, charge -1, SMILES [*]CN1C2=CC(C)=C(C)C=C2N=C2C(=O)[N-]C(=O)N=C21
- a short-chain (2E)-2-methyl-2-enoyl-CoA (MNXM1134788; metacycM:Short-Chain-2-Methyl-2E-enoyl-CoA), C26H37N7O17P3S*, charge -4, SMILES [*]C/C=C(\C)C(=O)SCCNC(=O)CCNC(=O)[C@H](O)C(C)(C)COP(=O)([O-])OP(=O)([O-])OC[C@H]1O[C@@H](N2C=NC3=C2N=CN=C3N)[C@H](O)[C@@H]1OP(=O)([O-])[O-]
- a reduced electron-transfer flavoprotein (MNXM2229; metacycM:ETF-Reduced), C13H13N4O2*, charge 0, SMILES [*]CN1C2=C(C=C(C)C(C)=C2)NC2=C1NC(=O)NC2=O

The same reaction in each source database:
- MetaCyc: a short-chain 2-methyl fatty acyl-CoA + an oxidized electron-transfer flavoprotein + H+ => a short-chain (2E)-2-methyl-2-enoyl-CoA + a reduced electron-transfer flavoprotein

Names: short-chain 2-methylacyl-CoA dehydrogenase
EC numbers: 1.3.8.5 (short-chain 2-methylacyl-CoA dehydrogenase)
Source identifiers: MetaCyc RXN-21774
MetaNetX MNXR193403
